# Litgenprostucel-L (USAN)
KEGG drug D10015
Also called: CG8711

## Properties
Type: Cellular therapy product

## Efficacy
Antineoplastic

## Targets
CSF2RA (GMCSFR, CD116)

## Pathways of the targets
Cytokine-cytokine receptor interaction (hsa04060)
JAK-STAT signaling pathway (hsa04630)
Pathways in cancer (hsa05200)

## Classification
Target-based classification of drugs > Signaling molecules and receptors > Cytokine receptors > CSF and other factor receptors > CSF2RA (GMCSFR, CD116)

## Comment
Immunotherapy for the treatment of prostate cancer
One of two components of a prostate cancer cellular immunotherapy consisting of a prostate adenocarcinoma cell line, LNCaP, that has been modified to secrete Granulocyte Macrophage Colony Stimulating Factor (GM-CSF) and irradiated to prevent tumor cell replication

## Cross-references
PubChem: 135626736
» Japanese version   » Back
